Organism: Synechococcus sp. (strain CC9902)

Sub-pathway: (R)-lactate from methylglyoxal
Step 2 of 2: Hydroxyacylglutathione hydrolase, gene gloB (Syncc9902_0879), UniProt Q3AYI2, EC 3.1.2.6
  an S-(2-hydroxyacyl)glutathione + H2O = a 2-hydroxy carboxylate + glutathione + H(+) [RHEA:21864]
  Cofactors: Zn(2+)
  Function: Thiolesterase that catalyzes the hydrolysis of S-D-lactoyl-glutathione to form glutathione and D-lactic acid.
  Evidence for the pathway: by sequence model

Pathway: methylglyoxal degradation (secondary metabolite metabolism) in Synechococcus sp. (strain CC9902).
